Benzimidazoles
Rattus norvegicus, Comparative Toxicogenomics Database, MeSH D001562

Benzimidazoles analog binds to protein:
- Drd2, Htr2a (PMID 21509803)

Benzimidazoles results in decreased activity of protein:
- Mtr (PMID 17222188)
